Pathway figure: Model of our inducible axonemal deglutamylation system, STRIP, and proposed roles for tubulin glutamylation
Paper: Spatiotemporal manipulation of ciliary glutamylation reveals its roles in intraciliary trafficking and Hedgehog signaling. Shi-Rong Hong, et al. Nat Commun. 2018;9:1732. PMC5928066, F8

Caption: Model of our inducible axonemal deglutamylation system, STRIP, and proposed roles for tubulin glutamylation. The proximal end of the axoneme is subjected to polyglutamylation. Axonemal glutamylation facilitates kinesin-2-mediated anterograde IFT and the ciliary entry of the Hedgehog pathway components Smoothened (Smo) and Gli3 upon Hedgehog stimulation. The translocation of the CCP5 catalytic domain (CCP5CD) onto the MAP4m-appended axoneme by adding rapamycin specifically strips axonemal glutamylation and subsequently inhibits anterograde IFT and Hedgehog signaling without noticeably affecting the ciliary structure in the steady state
